Regulon: Zur regulon
Species: Stenotrophomonas maltophilia K279a
Database: RegPrecise 3
Biological process: Zinc homeostasis
Effector: Zinc ion, (Zn2+)
Regulator family: FUR
Regulator locus tag: Smlt1442
Regulog: Zur - Xanthomonadales
Regulator type: Transcription factor
Regulation mode: repressor
Size: 3 genes in 3 operons
Method: comparative genomics reconstruction; positions are relative to the first gene's start codon

Regulated operons:
- yciC. Site: TAAGTGTTATACAGTAACATTCC at -48 (score 5.5). Genes: yciC (Smlt0520): Putative zinc chaperone, COG0523 family.
- omr2. Site: GAAATGTTATATGATTACATTTC at -42 (score 6.1). Genes: omr2 (Smlt0157): predicted zinc-related TonB-dependent outer membrane transporter.
- omr1. Site: GTTATGGAATAATATAACATCCC at -111 (score 5.6). Genes: omr1 (Smlt1446): predicted zinc-related TonB-dependent outer membrane transporter.
